POMGNT1 deficiency induces retinal degeneration via RIPK3-mediated necroptosis and autophagic dysregulation
Glycosylation-driven necroptosis in retinal degeneration: dual rescue by AAV8 gene therapy and RIPK1 inhibition. Jia-Ying Chien, et al. Cell Death Discov. 2026;12(NA). PMC13187256, F10

This schematic illustrates the molecular and cellular pathways involved in retinal degeneration caused by the POMGNT1 L120R mutation. Mutation of POMGNT1 triggers aberrant activation of ENO1 and SAG, leading to reduced glycolytic activity and the induction of autoimmune responses. These pathological processes lead to the formation of necrosomes, comprising phosphorylated RIP1 (pRIP1), phosphorylated RIP3 (pRIP3), and MLKL, which mediate necroptotic cell death. Moreover, impaired autophagic flux is evident, characterized by the accumulation of autophagosomes enriched with Beclin I and LC3B-II, reflecting disrupted autophagic homeostasis. The interplay between necroptosis and defective autophagy exacerbates damage to photoreceptor and RPE cells, culminating in retinal degeneration. These findings reveal a novel pathogenic mechanism linking POMGNT1 deficiency to retinal pathology

Candidate Homo sapiens genes, from OCR of the figure and alias matching: ENO1, SAG, MLKL
Candidate Mus musculus genes, from OCR of the figure and alias matching: Eno1, Sag, Mlkl
